# MITOK-MITOSUR mitochondrial potassium channel complex
Organism: Mus musculus
Complex Portal accession: CPX-6084
Also called: mitoKATP complex
Assembly: Heterooctamer

Mitochondrial inner membrane ATP-sensitive potassium channel which couples cell excitability with energy availability. Regulates homeostatic control of organelle volume and function during stress.

Properties: Ccd51 is the channel forming subunit and Abcb8 is the regulatory subunit carrying the ATP-binding domain.

Gene Ontology: mitochondrial inner membrane (GO:0005743); mitochondrial ATP-gated potassium channel complex (GO:0062157); ATPase-coupled cation transmembrane transporter activity (GO:0019829); ATP binding (GO:0005524); cell volume homeostasis (GO:0006884); mitochondrial potassium ion transmembrane transport (GO:0140141)

Components:
- Ccdc51 (Mitochondrial potassium channel, UniProt Q3URS9), 4 copies
- Abcb8 (Mitochondrial potassium channel ATP-binding subunit, UniProt Q9CXJ4), 4 copies

Evidence: physical interaction evidence used in manual assertion (ECO:0000353); intact:EBI-25759182
References: PMID 31435016, PMID 32653860